MNXR174337: xyloglucanendohydrolase

Reaction: Xyloglucan-oligosaccharides (MNXM731529) = Xyloglucan (MNXM737856) + H2O (WATER)
Not balanced or not checked.
Compounds:
- Xyloglucan-oligosaccharides (MNXM731529; seedM:cpd28356), C39H61O33*5, charge 0, SMILES [*]O[C@@H]1O[C@H](CO)[C@@H](O[C@@H]2O[C@H](CO[C@H]3OC[C@@H](O)[C@H](O)[C@H]3O[*])[C@@H](O[C@@H]3O[C@H](CO[C@H]4OC[C@@H](O)[C@H](O)[C@H]4O[*])[C@@H](O[C@@H]4O[C@H](CO[C@H]5OC[C@@H](O)[C@H](O)[C@H]5O[*])[C@@H](O[*])[C@H](O)[C@H]4O)[C@H](O)[C@H]3O)[C@H](O)[C@H]2O)[C@H](O)[C@H]1O
- Xyloglucan (MNXM737856; seedM:cpd28355), C39H61O33*5, charge 0, SMILES [*]O[C@@H]1O[C@H](CO)[C@@H](O[C@@H]2O[C@H](CO[C@H]3OC[C@@H](O)[C@H](O)[C@H]3O[*])[C@@H](O[C@@H]3O[C@H](CO[C@H]4OC[C@@H](O)[C@H](O)[C@H]4O[*])[C@@H](O[C@@H]4O[C@H](CO[C@H]5OC[C@@H](O)[C@H](O)[C@H]5O[*])[C@@H](O[*])[C@H](O)[C@H]4O)[C@H](O)[C@H]3O)[C@H](O)[C@H]2O)[C@H](O)[C@H]1O
- H2O (WATER; mnx:WATER), H2O, charge 0, SMILES [H]O[H]
EC numbers: 3.2.1.151 (xyloglucan-specific endo-beta-1,4-glucanase)

The same reaction in each source database:
- ModelSEED rxn17930 (xyloglucanendohydrolase; 1,4-beta-D-glucan glucanohydrolase; 3.2.1.151-RXN.c; XEG; XH; [(1->6)-alpha-D-xylo]-(1->4)-beta-D-glucan glucanohydrolase; xyloglucan endo-beta-1,4-glucanase; xyloglucan-specific endo-beta-1,4-glucanase; xyloglucanase): H2O + Xyloglucan = Xyloglucan-oligosaccharides
